Pathway: 2-deoxy-D-ribose 1-phosphate degradation
Organism: Caldanaerobacter subterraneus subsp. tengcongensis (strain DSM 15242 / JCM 11007 / NBRC 100824 / MB4) (Thermoanaerobacter tengcongensis)

Class: Carbohydrate degradation

Sub-pathway: D-glyceraldehyde 3-phosphate and acetaldehyde from 2-deoxy-alpha-D-ribose 1-phosphate
Step 1 of 2: Phosphopentomutase, gene deoB (TTE0463), UniProt Q8RCG6, EC 5.4.2.7
  2-deoxy-alpha-D-ribose 1-phosphate = 2-deoxy-D-ribose 5-phosphate [RHEA:27658]
  alpha-D-ribose 1-phosphate = D-ribose 5-phosphate [RHEA:18793]
  Cofactors: Mn(2+)
  Location: Cytoplasm
  Function: Isomerase that catalyzes the conversion of deoxy-ribose 1-phosphate (dRib-1-P) and ribose 1-phosphate (Rib-1-P) to deoxy-ribose 5-phosphate (dRib-5-P) and ribose 5-phosphate (Rib-5-P), respectively.
  Evidence for the pathway: by sequence model
Step 2 of 2: Deoxyribose-phosphate aldolase, gene deoC (TTE0975), UniProt Q8RB49, EC 4.1.2.4
  2-deoxy-D-ribose 5-phosphate = D-glyceraldehyde 3-phosphate + acetaldehyde [RHEA:12821]
  Location: Cytoplasm
  Evidence for the pathway: by sequence model
